Cell-type-specific signaling pathways and models of salt taste sensing in mammalian taste buds
Functional Divergence and Emerging Roles of the ANO–TMC–TMEM63 Channel Families in Olfaction and Gustation. Hyungsup Kim, et al. Int J Mol Sci. 2026 May;27(9). PMC13164078, F2

Cell-type-specific signaling pathways and models of salt taste sensing in mammalian taste buds. (A) Schematic representation of a taste bud within a lingual papilla, showing clustered taste receptor cells (TRCs) and their synaptic connections with gustatory nerve fibers. (B) Signaling mechanisms across major TRC subtypes. Type I (glia-like) cells contribute to ionic homeostasis and intercellular modulation. Extracellular ATP can activate purinergic receptors, triggering IP3-dependent Ca2+ release from the endoplasmic reticulum and subsequent activation of ANO1. Type II cells detect sweet, bitter, and umami tastants through GPCR dimers and a PLCβ2–IP3–Ca2+ cascade that activates TRPM5 channels, leading to depolarization and ATP release via CALHM1/3 channels. Type III cells mediate sour taste perception through the proton-selective channel OTOP1, with depolarization shaped by inhibition of Kir2.1 channels and activation of voltage-gated Na+ and Ca2+ channels (VGSC, VGCC), leading to vesicular neurotransmitter release. (C) Parallel models of salt-taste sensing. The established ENaC-dependent pathway mediates amiloride-sensitive low-salt detection through direct Na+ influx and membrane depolarization in a specialized cell population, followed by ATP release to gustatory nerves. In parallel, a proposed non-classical high-salt pathway involves broadly expressed channels, such as TMC4, which may contribute to depolarization–repolarization dynamics through Cl− conductance and interactions with Na+ channel activity. This parallel-channel framework supports a multi-channel model for salty taste coding across TRC subtypes. Created with www.BioRender.com (accessed on 19 March 2026)

Automatic matches of the figure's words to Homo sapiens gene names (unchecked): ANO1, TRPM5, CALHM1, CALHM3, TMC4, OTOP1
